Pathway: CDP-diacylglycerol degradation
Organism: Cronobacter sakazakii (strain ATCC BAA-894) (Enterobacter sakazakii)

Class: Phospholipid metabolism

Sub-pathway: phosphatidate from CDP-diacylglycerol
Step 1 of 1: CDP-diacylglycerol pyrophosphatase, gene cdh (ESA_04129), UniProt A7MQ68, EC 3.6.1.26
  a CDP-1,2-diacyl-sn-glycerol + H2O = a 1,2-diacyl-sn-glycero-3-phosphate + CMP + 2 H(+) [RHEA:15221]
  Location: Cell inner membrane; Single-pass membrane protein
  Evidence for the pathway: by sequence model
